# Renal Insufficiency
Organism: Homo sapiens
Source: DisGeNet, disease

Members (15):
1. ACE, AGT, APOE, CYBA, CYP24A1, EDN1, EPO, IDH2, IFNA2, IFNG, INS, MME, NOX4, PPARG, TLR4